RHEA:63884: L-tyrosine peroxygenase

Enzyme classification: EC 1.11.2.6, L-tyrosine peroxygenase
Equation: L-tyrosine + H2O2 = L-dopa + H2O
Participants:
- L-tyrosine [L-tyrosine zwitterion]: CHEBI:58315; formula C9H11NO3, charge 0; SMILES [NH3+][C@@H](Cc1ccc(O)cc1)C(=O)[O-]
- H2O2 [hydrogen peroxide]: CHEBI:16240; formula H2O2, charge 0; SMILES OO
- L-dopa [L-dopa zwitterion]: CHEBI:57504; formula C9H11NO4, charge 0; SMILES [NH3+][C@@H](Cc1ccc(O)c(O)c1)C(=O)[O-]
- H2O [water]: CHEBI:15377; formula H2O, charge 0; SMILES O
Reaction SMILES (left to right): [NH3+][C@@H](CC1=CC=C(O)C=C1)C(=O)[O-].[H]OO[H]>>[NH3+][C@@H](CC1=CC=C(O)C(O)=C1)C(=O)[O-].[H]O[H]
Status: approved, chemically balanced.

Enzymes curated in Swiss-Prot (2 proteins, 2 organisms):
- Streptomyces lincolnensis: lmbB2, L-tyrosine peroxygenase (Q54355; physiological direction left-to-right; experimental; PMID:24324587, PMID:9531633)
- Streptomyces refuineus subsp. thermotolerans: orf13, L-tyrosine peroxygenase (A8W7E6; physiological direction left-to-right; experimental; PMID:21919439)

Literature: PMID:21919439, PMID:9531633
